# beta-Alanine <=> beta-Nitropropanoate
KEGG reaction R00916

[Equation]
beta-Alanine <=> beta-Nitropropanoate

[Compounds]
  beta-Alanine (C00099, C3H7NO2)
  beta-Nitropropanoate (C05669, C3H5NO4)

[Substrate-product pairs]
  beta-Alanine / beta-Nitropropanoate (RC02384)

[Comment]
  unclear reaction
